Diethylhexyl Phthalate
Mammalia, Comparative Toxicogenomics Database, MeSH D004051

Diethylhexyl Phthalate results in increased expression of protein:
- CYP2B6, CYP3A4 (PMID 21227907)
